Complex: High-throughput cluster 228
Organism: Saccharomyces cerevisiae S288C
Source: YHTP2008, clusters from affinity purification and mass spectrometry

Subunits:
1. AOS1
2. UBA2

Related known complex: Uba2p-Aos1p complex